Organism: Homo sapiens

Regulation collected from pathway and interaction resources:
Binding partners, no direction known: SLC30A5 [BioGRID, HINT, IntAct; PMID 21402707, 15994300, 19759014, 25657003, 35271311]

Intercellular roles and location: intracellular, receptor, transmembrane

Target: SLC30A6
Identifier: Q6NXT4
Protein name: Zinc transporter 6